Tob2 (MGI:MGI:1888525)
Organism: Mus musculus
Type: Gene Ontology causal activity model

Annotated activities:
- Tob2 acts causally upstream of or within regulation of gene expression (occurs in stromal cell; input Tnfsf11) [PMID 18358842]
- Tob2 acts causally upstream of or within negative regulation of osteoclast differentiation (occurs in bone marrow) [PMID 18358842]
- Tob2 acts causally upstream of or within positive regulation of ossification [PMID 18358842]
- Tob2 has nuclear receptor binding; input Vdr [PMID 18358842]